A drug group

[Class]
- Antiviral
- DG03107  Anti-HIV agent
- DG03135  HIV integrase inhibitor
- Metabolizing enzyme substrate
- DG02924  UGT substrate
- DG03183  UGT1A1 substrate
- DG03188  UGT1A9 substrate

This drug group is Cabotegravir.
KEGG drug group DG01628

[Members]
- D10548  Cabotegravir (JAN/USAN/INN)  <JP/US>
- D10549  Cabotegravir sodium (JAN/USAN)  <JP/US>

[Comment]
- ATC code: J05AJ04
